Cyclo[(Z)-alpha,beta-didehydrophenylalanyl-L-leucyl]
KEGG compound C20521
Also called: (3Z,6S)-3-Benzylidene-6-(2-methylpropyl)piperazine-2,5-dione

[Properties]
* Formula: C15H18N2O2
* Exact mass: 258.1368
* Mol weight: 258.32

[Reactions]
* Cyclo(L-leucyl-L-phenylalanyl) + Oxygen <=> Cyclo[(Z)-alpha,beta-didehydrophenylalanyl-L-leucyl] + Hydrogen peroxide (R10327, EC 1.3.3.13)
* Cyclo[(Z)-alpha,beta-didehydrophenylalanyl-L-leucyl] + Oxygen <=> Albonoursin + Hydrogen peroxide (R10328, EC 1.3.3.13)

[Cross-references]
* PubChem: 172232270
